2,4-dihydroxybenzophenone
Rattus norvegicus, Comparative Toxicogenomics Database, MeSH C121479

2,4-dihydroxybenzophenone results in decreased activity of protein:
- Hsd3b2 (PMID 37217011)
- Tpo (PMID 26884060)

2,4-dihydroxybenzophenone binds to protein:
- Ar (PMID 14565775)
